C1QTNF9
Organism: Homo sapiens
Protein name: Complement C1q and tumor necrosis factor-related protein 9A

Receptors in cell-cell communication lists:
- ADIPOR1 (Adiponectin receptor protein 1): listed by ConnectomeDB2025; PMID 21836066